Organism: Aspergillus niger

Sub-pathway: isocitrate from oxaloacetate
Step 1 of 2: Citrate synthase, mitochondrial, gene cit-1, UniProt P51044, EC 2.3.3.16
  oxaloacetate + acetyl-CoA + H2O = citrate + CoA + H(+) [RHEA:16845]
  Location: Mitochondrion matrix

Pathway: tricarboxylic acid cycle (carbohydrate metabolism) in Aspergillus niger.
